PdxQ2 regulon
Delftia acidovorans SPH-1, RegPrecise 3

Biological process: Metabolite transport; Pyridoxine/pyridoxal homeostasis
Regulator family: GntR/MocR
Regulator locus tag: Daci_5878
Regulog: PdxQ2 - Comamonadaceae
Regulator type: Transcription factor
Size: 3 genes in 2 operons
Method: comparative genomics reconstruction; positions are relative to the first gene's start codon

Regulated operons:
Operon COG0346-phzF
  Site: ATGAGTGTGCC-(0)-GTGACACTATT at -51 (score 8.5)
  COG0346 (Daci_5877): Lactoylglutathione lyase and related lyases
  phzF (Daci_5876): Phenazine biosynthesis protein PhzF
Operon pdxQ2
  Site: AATAGTGTCAC-(0)-GGCACACTCAT at -40 (score 8.5)
  pdxQ2 (Daci_5878): Transcriptional regulator, GntR/MocR family
